# Zinc fingers SWIM-type
Organism: Homo sapiens
Source: HGNC, mainclass

Members (10):
MAP3K1, ZSWIM1, ZSWIM2, ZSWIM3, ZSWIM4, ZSWIM5, ZSWIM6, ZSWIM7, ZSWIM8, ZSWIM9